Arsenic (part 20 of 41)
Homo sapiens, Comparative Toxicogenomics Database, MeSH D001151

- [sodium arsenite results in increased abundance of Arsenic] which results in decreased expression of LYST mRNA (PMID 39836092)
- [[sodium arsenite results in increased abundance of Arsenic] co-treated with [manganese chloride results in increased abundance of Manganese]] results in increased expression of MACIR mRNA (PMID 39836092)
- [sodium arsenite results in increased abundance of Arsenic] which results in increased expression of MACIR mRNA (PMID 39836092)
- [[sodium arsenite results in increased abundance of Arsenic] co-treated with [manganese chloride results in increased abundance of Manganese]] results in decreased expression of MACROD1 mRNA (PMID 39836092)
- [sodium arsenite results in increased abundance of Arsenic] which results in decreased expression of MACROD1 mRNA (PMID 39836092)
- [sodium arsenite results in increased abundance of Arsenic] which results in decreased expression of MAEA mRNA (PMID 39836092)
- [sodium arsenate results in increased abundance of Arsenic] which results in decreased expression of MAFB mRNA (PMID 32525701)
- [sodium arsenate results in increased abundance of Arsenic] which results in increased expression of MAFF mRNA (PMID 32525701)
- [[sodium arsenite results in increased abundance of Arsenic] co-treated with [manganese chloride results in increased abundance of Manganese]] results in decreased expression of MAGED1 mRNA (PMID 39836092)
- [sodium arsenite results in increased abundance of Arsenic] which results in decreased expression of MAGED1 mRNA (PMID 39836092)
- [[sodium arsenite results in increased abundance of Arsenic] co-treated with [manganese chloride results in increased abundance of Manganese]] results in increased expression of MAGOH mRNA (PMID 39836092)
- [sodium arsenite results in increased abundance of Arsenic] which results in increased expression of MAGOH mRNA (PMID 39836092)
- [[sodium arsenite results in increased abundance of Arsenic] co-treated with [manganese chloride results in increased abundance of Manganese]] results in increased expression of MAK16 mRNA (PMID 39836092)
- [sodium arsenite results in increased abundance of Arsenic] which results in increased expression of MAK16 mRNA (PMID 39836092)
- [sodium arsenate results in increased abundance of Arsenic] which results in decreased expression of MAL mRNA (PMID 32525701)
- [sodium arsenate results in increased abundance of Arsenic] which results in decreased expression of MAL2 mRNA (PMID 32525701)
- [[sodium arsenite results in increased abundance of Arsenic] co-treated with [manganese chloride results in increased abundance of Manganese]] results in increased expression of MALT1 mRNA (PMID 39836092)
- [sodium arsenite results in increased abundance of Arsenic] which results in increased expression of MALT1 mRNA (PMID 39836092)
- [[sodium arsenite results in increased abundance of Arsenic] co-treated with [manganese chloride results in increased abundance of Manganese]] results in decreased expression of MAML2 mRNA (PMID 39836092)
- [sodium arsenite results in increased abundance of Arsenic] which results in decreased expression of MAML2 mRNA (PMID 39836092)
- [sodium arsenite results in increased abundance of Arsenic] which results in decreased expression of MAN2A1 mRNA (PMID 39836092)
- [[sodium arsenite results in increased abundance of Arsenic] co-treated with [manganese chloride results in increased abundance of Manganese]] results in decreased expression of MAN2B2 mRNA (PMID 39836092)
- [sodium arsenite results in increased abundance of Arsenic] which results in decreased expression of MAN2B2 mRNA (PMID 39836092)
- [sodium arsenite results in increased abundance of Arsenic] which results in decreased expression of MAN2C1 mRNA (PMID 39836092)
- [sodium arsenite results in increased abundance of Arsenic] which results in increased expression of MANBAL mRNA (PMID 39836092)
- [[sodium arsenite results in increased abundance of Arsenic] co-treated with [manganese chloride results in increased abundance of Manganese]] results in increased expression of MANEAL mRNA (PMID 39836092)
- [sodium arsenite results in increased abundance of Arsenic] which results in increased expression of MANEAL mRNA (PMID 39836092)
- [[sodium arsenite results in increased abundance of Arsenic] co-treated with [manganese chloride results in increased abundance of Manganese]] results in decreased expression of MANF mRNA (PMID 39836092)
- [sodium arsenite results in increased abundance of Arsenic] which results in decreased expression of MANF mRNA (PMID 39836092)
- [sodium arsenite results in increased abundance of Arsenic] which results in increased expression of MAP1B mRNA (PMID 39836092)
- OSGIN1 protein promotes the reaction [Arsenic results in increased expression of MAP1LC3B protein] (PMID 29248574)
- OSGIN1 protein promotes the reaction [Arsenic results in increased expression of MAP1LC3B protein modified form] (PMID 29248574)
- [sodium arsenate results in increased abundance of Arsenic] which results in increased expression of and results in increased lipidation of MAP1LC3B protein (PMID 32525701)
- [sodium arsenite results in increased abundance of Arsenic] which results in increased expression of MAP1LC3B mRNA (PMID 39836092)
- UCA1 mRNA promotes the reaction [Arsenic results in increased expression of MAP1LC3B protein] (PMID 29248574)
- UCA1 mRNA promotes the reaction [Arsenic results in increased expression of MAP1LC3B protein modified form] (PMID 29248574)
- [sodium arsenite results in increased abundance of Arsenic] which results in increased expression of MAP1S mRNA (PMID 39836092)
- [[sodium arsenite results in increased abundance of Arsenic] co-treated with [manganese chloride results in increased abundance of Manganese]] results in increased expression of MAP2K1 mRNA (PMID 39836092)
- [sodium arsenite results in increased abundance of Arsenic] which results in increased expression of MAP2K1 mRNA (PMID 39836092)
- [sodium arsenite results in increased abundance of Arsenic] which results in increased expression of MAP2K3 mRNA (PMID 39836092)
- [sodium arsenite results in increased abundance of Arsenic] which results in decreased expression of MAP2K5 mRNA (PMID 39836092)
- [[sodium arsenite results in increased abundance of Arsenic] co-treated with [manganese chloride results in increased abundance of Manganese]] results in decreased expression of MAP2K6 mRNA (PMID 39836092)
- [sodium arsenite results in increased abundance of Arsenic] which results in decreased expression of MAP2K6 mRNA (PMID 39836092)
- [sodium arsenite results in increased abundance of Arsenic] which results in increased expression of MAP2K7 mRNA (PMID 39836092)
- [sodium arsenite results in increased abundance of Arsenic] which results in decreased expression of MAP3K1 mRNA (PMID 39836092)
- [sodium arsenite results in increased abundance of Arsenic] which results in decreased expression of MAP3K12 mRNA (PMID 39836092)
- [[sodium arsenite results in increased abundance of Arsenic] co-treated with [manganese chloride results in increased abundance of Manganese]] results in increased expression of MAP3K14 mRNA (PMID 39836092)
- [sodium arsenate results in increased abundance of Arsenic] which results in increased expression of MAP3K21 mRNA (PMID 32525701)
- [[sodium arsenite results in increased abundance of Arsenic] co-treated with [manganese chloride results in increased abundance of Manganese]] results in increased expression of MAP3K7CL mRNA (PMID 39836092)
- [sodium arsenite results in increased abundance of Arsenic] which results in increased expression of MAP3K7CL mRNA (PMID 39836092)
- [sodium arsenate results in increased abundance of Arsenic] which results in decreased expression of MAP3K8 mRNA (PMID 32525701)
- [sodium arsenite results in increased abundance of Arsenic] which results in decreased expression of MAP7D3 mRNA (PMID 39836092)
- 2-(4-morpholinyl)-8-phenyl-4H-1-benzopyran-4-one inhibits the reaction [[sodium arsenite results in increased abundance of Arsenic] which results in increased phosphorylation of MAPK1 protein] (PMID 33921748)
- Acetylcysteine inhibits the reaction [Arsenic analog results in increased phosphorylation of MAPK1 protein] (PMID 24582688)
- [Arsenic results in increased abundance of Reactive Oxygen Species] which results in increased phosphorylation of and results in increased activity of MAPK1 protein (PMID 21687637)
- Arsenic results in increased phosphorylation of and results in increased activity of MAPK1 protein (PMID 14633691, 23100159)
- bafilomycin A1 promotes the reaction [[sodium arsenite results in increased abundance of Arsenic] which results in increased phosphorylation of MAPK1 protein] (PMID 32645460)
- Benzo(a)pyrene promotes the reaction [[sodium arsenite results in increased abundance of Arsenic] which results in increased phosphorylation of MAPK1 protein] (PMID 32062438)
- Calcitriol inhibits the reaction [[sodium arsenite results in increased abundance of Arsenic] which results in increased phosphorylation of MAPK1 protein] (PMID 36504884)
- diphenyleneiodonium inhibits the reaction [[Arsenic results in increased abundance of Reactive Oxygen Species] which results in increased phosphorylation of and results in increased activity of MAPK1 protein] (PMID 21687637)
- Genistein inhibits the reaction [[sodium arsenite results in increased abundance of Arsenic] which results in increased phosphorylation of MAPK1 protein] (PMID 33396024)
- Iron promotes the reaction [Arsenic results in increased phosphorylation of and results in increased activity of MAPK1 protein] (PMID 23100159)
- reparixin inhibits the reaction [[sodium arsenite results in increased abundance of Arsenic] which results in increased phosphorylation of MAPK1 protein] (PMID 33396024)
- SOCS3 protein inhibits the reaction [Benzo(a)pyrene promotes the reaction [[sodium arsenite results in increased abundance of Arsenic] which results in increased phosphorylation of MAPK1 protein]] (PMID 32062438)
- SOCS3 protein inhibits the reaction [[sodium arsenite results in increased abundance of Arsenic] promotes the reaction [Benzo(a)pyrene results in increased phosphorylation of MAPK1 protein]] (PMID 32062438)
- [sodium arsenite results in increased abundance of Arsenic] promotes the reaction [Benzo(a)pyrene results in increased phosphorylation of MAPK1 protein] (PMID 32062438)
- [sodium arsenite results in increased abundance of Arsenic] which results in increased phosphorylation of MAPK1 protein (PMID 32062438, 32645460, 33396024)
- U 0126 inhibits the reaction [[sodium arsenite results in increased abundance of Arsenic] which results in increased phosphorylation of MAPK1 protein] (PMID 33921748)
- [arsenic trichloride results in increased abundance of Arsenic] which results in increased expression of MAPK10 mRNA (PMID 35625704)
- [Palmitic Acid co-treated with Arsenic] results in increased expression of MAPK14 mRNA (PMID 33736254)
- [Arsenic co-treated with Estradiol] results in increased expression of MAPK15 mRNA (PMID 33047385)
- Acetylcysteine inhibits the reaction [Arsenic analog results in increased phosphorylation of MAPK3 protein] (PMID 24582688)
- [Arsenic results in increased abundance of Reactive Oxygen Species] which results in increased phosphorylation of and results in increased activity of MAPK3 protein (PMID 21687637)
- Arsenic results in increased phosphorylation of and results in increased activity of MAPK3 protein (PMID 14633691)
- bafilomycin A1 promotes the reaction [[sodium arsenite results in increased abundance of Arsenic] which results in increased phosphorylation of MAPK3 protein] (PMID 32645460)
- Benzo(a)pyrene promotes the reaction [[sodium arsenite results in increased abundance of Arsenic] which results in increased phosphorylation of MAPK3 protein] (PMID 32062438)
- Calcitriol inhibits the reaction [[sodium arsenite results in increased abundance of Arsenic] which results in increased phosphorylation of MAPK3 protein] (PMID 36504884)
- diphenyleneiodonium inhibits the reaction [[Arsenic results in increased abundance of Reactive Oxygen Species] which results in increased phosphorylation of and results in increased activity of MAPK3 protein] (PMID 21687637)
- Genistein inhibits the reaction [[sodium arsenite results in increased abundance of Arsenic] which results in increased phosphorylation of MAPK3 protein] (PMID 33396024)
- [Iron co-treated with Arsenic] results in increased phosphorylation of and results in increased activity of MAPK3 protein (PMID 23100159)
- reparixin inhibits the reaction [[sodium arsenite results in increased abundance of Arsenic] which results in increased phosphorylation of MAPK3 protein] (PMID 33396024)
- SOCS3 protein inhibits the reaction [Benzo(a)pyrene promotes the reaction [[sodium arsenite results in increased abundance of Arsenic] which results in increased phosphorylation of MAPK3 protein]] (PMID 32062438)
- SOCS3 protein inhibits the reaction [[sodium arsenite results in increased abundance of Arsenic] promotes the reaction [Benzo(a)pyrene results in increased phosphorylation of MAPK3 protein]] (PMID 32062438)
- [sodium arsenite results in increased abundance of Arsenic] promotes the reaction [Benzo(a)pyrene results in increased phosphorylation of MAPK3 protein] (PMID 32062438)
- [sodium arsenite results in increased abundance of Arsenic] which results in increased phosphorylation of MAPK3 protein (PMID 32062438, 32645460, 33396024)
- [[sodium arsenite results in increased abundance of Arsenic] co-treated with [manganese chloride results in increased abundance of Manganese]] results in increased expression of MAPK6 mRNA (PMID 39836092)
- [sodium arsenite results in increased abundance of Arsenic] which results in increased expression of MAPK6 mRNA (PMID 39836092)
- Arsenic results in increased phosphorylation of and results in increased activity of MAPK8 protein (PMID 14633691)
- [sodium arsenate results in increased abundance of Arsenic] which results in increased expression of MAPK8IP3 mRNA (PMID 32525701)
- Arsenic results in increased phosphorylation of and results in increased activity of MAPK9 protein (PMID 14633691)
- [[sodium arsenite results in increased abundance of Arsenic] co-treated with [manganese chloride results in increased abundance of Manganese]] results in decreased expression of MAPKBP1 mRNA (PMID 39836092)
- [sodium arsenite results in increased abundance of Arsenic] which results in decreased expression of MAPKBP1 mRNA (PMID 39836092)
- [[sodium arsenite results in increased abundance of Arsenic] co-treated with [manganese chloride results in increased abundance of Manganese]] results in increased expression of MAPRE3 mRNA (PMID 39836092)
- [sodium arsenite results in increased abundance of Arsenic] which results in decreased expression of MARVELD1 mRNA (PMID 39836092)
- [sodium arsenate results in increased abundance of Arsenic] which results in increased expression of MARVELD3 mRNA (PMID 32525701)
- [sodium arsenite results in increased abundance of Arsenic] which results in increased expression of MARVELD3 mRNA (PMID 39836092)
- [sodium arsenite results in increased abundance of Arsenic] which results in decreased expression of MAS1 mRNA (PMID 36669534)
- [sodium arsenite results in increased abundance of Arsenic] which results in decreased expression of MAS1 protein (PMID 36669534)
- [sodium arsenate results in increased abundance of Arsenic] which results in decreased expression of MAS1LP1 mRNA (PMID 32525701)
- [[sodium arsenite results in increased abundance of Arsenic] co-treated with [manganese chloride results in increased abundance of Manganese]] results in decreased expression of MAST2 mRNA (PMID 39836092)
- [sodium arsenite results in increased abundance of Arsenic] which results in decreased expression of MAST2 mRNA (PMID 39836092)
- [[sodium arsenite results in increased abundance of Arsenic] co-treated with [manganese chloride results in increased abundance of Manganese]] results in decreased expression of MATN2 mRNA (PMID 39836092)
- [sodium arsenite results in increased abundance of Arsenic] which results in decreased expression of MATN2 mRNA (PMID 39836092)
- [[sodium arsenite results in increased abundance of Arsenic] co-treated with [manganese chloride results in increased abundance of Manganese]] results in decreased expression of MATN3 mRNA (PMID 39836092)
- [sodium arsenite results in increased abundance of Arsenic] which results in decreased expression of MATN3 mRNA (PMID 39836092)
- [[sodium arsenite results in increased abundance of Arsenic] co-treated with [manganese chloride results in increased abundance of Manganese]] results in increased expression of MAU2 mRNA (PMID 39836092)
- [sodium arsenite results in increased abundance of Arsenic] which results in increased expression of MAU2 mRNA (PMID 39836092)
- [[sodium arsenite results in increased abundance of Arsenic] co-treated with [manganese chloride results in increased abundance of Manganese]] results in increased expression of MAX mRNA (PMID 39836092)
- [Estradiol co-treated with [sodium arsenite results in increased abundance of Arsenic]] results in increased methylation of MBD4 promoter (PMID 35747940)
- [sodium arsenite results in increased abundance of Arsenic] which results in increased methylation of MBD4 promoter (PMID 35747940)
- [sodium arsenite results in increased abundance of Arsenic] which results in increased expression of MBD5 mRNA (PMID 39836092)
- [sodium arsenite results in increased abundance of Arsenic] which results in increased expression of MBD6 mRNA (PMID 39836092)
- [[sodium arsenite results in increased abundance of Arsenic] co-treated with [manganese chloride results in increased abundance of Manganese]] results in increased expression of MBIP mRNA (PMID 39836092)
- [sodium arsenate results in increased abundance of Arsenic] which results in increased expression of MBNL2 mRNA (PMID 32525701)
- [[sodium arsenite results in increased abundance of Arsenic] co-treated with [manganese chloride results in increased abundance of Manganese]] results in decreased expression of MBNL2 mRNA (PMID 39836092)
- [sodium arsenite results in increased abundance of Arsenic] which results in decreased expression of MBNL2 mRNA (PMID 39836092)
- [[sodium arsenite results in increased abundance of Arsenic] co-treated with [manganese chloride results in increased abundance of Manganese]] results in decreased expression of MBOAT1 mRNA (PMID 39836092)
- [sodium arsenite results in increased abundance of Arsenic] which results in decreased expression of MBOAT1 mRNA (PMID 39836092)
- [sodium arsenite results in increased abundance of Arsenic] which results in increased expression of MBOAT7 mRNA (PMID 39836092)
- [sodium arsenate results in increased abundance of Arsenic] which results in increased expression of MBP mRNA (PMID 32525701)
- [sodium arsenite results in increased abundance of Arsenic] which results in increased expression of MCCC1 mRNA (PMID 39836092)
- [[sodium arsenite results in increased abundance of Arsenic] co-treated with [manganese chloride results in increased abundance of Manganese]] results in increased expression of MCCC2 mRNA (PMID 39836092)
- [sodium arsenite results in increased abundance of Arsenic] which results in increased expression of MCCC2 mRNA (PMID 39836092)
- [[sodium arsenite results in increased abundance of Arsenic] co-treated with [manganese chloride results in increased abundance of Manganese]] results in increased expression of MCFD2 mRNA (PMID 39836092)
- [sodium arsenite results in increased abundance of Arsenic] which results in increased expression of MCFD2 mRNA (PMID 39836092)
- benzyloxycarbonylleucyl-leucyl-leucine aldehyde inhibits the reaction [Sirolimus inhibits the reaction [[[sodium arsenite results in increased abundance of Arsenic] which co-treated with Benzo(a)pyrene] results in increased expression of MCL1 protein]] (PMID 32802178)
- benzyloxycarbonylleucyl-leucyl-leucine aldehyde inhibits the reaction [USP7 protein affects the reaction [[[sodium arsenite results in increased abundance of Arsenic] which co-treated with Benzo(a)pyrene] results in increased expression of MCL1 protein]] (PMID 32802178)
- benzyloxycarbonylleucyl-leucyl-leucine aldehyde inhibits the reaction [Wortmannin inhibits the reaction [[[sodium arsenite results in increased abundance of Arsenic] which co-treated with Benzo(a)pyrene] results in increased expression of MCL1 protein]] (PMID 32802178)
- MCL1 protein affects the reaction [[[ABT-737 co-treated with Benzo(a)pyrene] co-treated with [sodium arsenite results in increased abundance of Arsenic]] results in decreased cleavage of PARP1 protein] (PMID 32802178)
- MCL1 protein inhibits the reaction [Sirolimus inhibits the reaction [[[ABT-737 co-treated with Benzo(a)pyrene] co-treated with [sodium arsenite results in increased abundance of Arsenic]] results in decreased cleavage of PARP1 protein]] (PMID 32802178)
- MCL1 protein inhibits the reaction [Wortmannin inhibits the reaction [[[ABT-737 co-treated with Benzo(a)pyrene] co-treated with [sodium arsenite results in increased abundance of Arsenic]] results in decreased cleavage of PARP1 protein]] (PMID 32802178)
- MCL1 protein promotes the reaction [[[ABT-737 co-treated with Benzo(a)pyrene] co-treated with [sodium arsenite results in increased abundance of Arsenic]] results in decreased cleavage of PARP1 protein] (PMID 32802178)
- Sirolimus inhibits the reaction [[[sodium arsenite results in increased abundance of Arsenic] which co-treated with Benzo(a)pyrene] results in increased stability of and results in decreased ubiquitination of MCL1 protein] (PMID 32802178)
- [[sodium arsenite results in increased abundance of Arsenic] which co-treated with Benzo(a)pyrene] results in increased expression of MCL1 protein (PMID 32802178)
- [[sodium arsenite results in increased abundance of Arsenic] which co-treated with Benzo(a)pyrene] results in increased stability of and results in decreased ubiquitination of MCL1 protein (PMID 32802178)
- USP7 protein affects the reaction [[[sodium arsenite results in increased abundance of Arsenic] which co-treated with Benzo(a)pyrene] results in increased expression of and results in decreased ubiquitination of MCL1 protein] (PMID 32802178)
- Wortmannin inhibits the reaction [[[sodium arsenite results in increased abundance of Arsenic] which co-treated with Benzo(a)pyrene] results in increased expression of MCL1 protein] (PMID 32802178)
- Wortmannin inhibits the reaction [[[sodium arsenite results in increased abundance of Arsenic] which co-treated with Benzo(a)pyrene] results in increased stability of and results in decreased ubiquitination of MCL1 protein] (PMID 32802178)
- [sodium arsenite results in increased abundance of Arsenic] which results in decreased expression of MCM3 mRNA (PMID 39836092)
- [[sodium arsenite results in increased abundance of Arsenic] co-treated with [manganese chloride results in increased abundance of Manganese]] results in decreased expression of MCM7 mRNA (PMID 39836092)
- [sodium arsenite results in increased abundance of Arsenic] which results in decreased expression of MCM7 mRNA (PMID 39836092)
- [sodium arsenite results in increased abundance of Arsenic] which results in decreased expression of MCMBP mRNA (PMID 39836092)
- [sodium arsenite results in increased abundance of Arsenic] which results in decreased expression of MCOLN1 mRNA (PMID 39836092)
- [sodium arsenate results in increased abundance of Arsenic] which results in increased expression of MCRIP2 mRNA (PMID 32525701)
- [sodium arsenite results in increased abundance of Arsenic] which results in decreased expression of MCU mRNA (PMID 39836092)
- [[sodium arsenite results in increased abundance of Arsenic] co-treated with [manganese chloride results in increased abundance of Manganese]] results in increased expression of MCUR1 mRNA (PMID 39836092)
- [[sodium arsenite results in increased abundance of Arsenic] co-treated with [manganese chloride results in increased abundance of Manganese]] results in decreased expression of MDM1 mRNA (PMID 39836092)
- MDM2 SNP affects the susceptibility to Arsenic (PMID 21982800)
- [sodium arsenite results in increased abundance of Arsenic] which results in decreased expression of MDM2 mRNA (PMID 39836092)
- USP7 protein affects the reaction [Arsenic results in increased expression of MDM2 protein] (PMID 35821281)
- [sodium arsenate results in increased abundance of Arsenic] which results in increased expression of ME1 mRNA (PMID 32525701)
- [[sodium arsenite results in increased abundance of Arsenic] co-treated with [manganese chloride results in increased abundance of Manganese]] results in increased expression of ME1 mRNA (PMID 39836092)
- [sodium arsenite results in increased abundance of Arsenic] which results in increased expression of ME1 mRNA (PMID 39836092)
- [[sodium arsenite results in increased abundance of Arsenic] co-treated with [manganese chloride results in increased abundance of Manganese]] results in decreased expression of MED12 mRNA (PMID 39836092)
- [sodium arsenite results in increased abundance of Arsenic] which results in decreased expression of MED12 mRNA (PMID 39836092)
- [[sodium arsenite results in increased abundance of Arsenic] co-treated with [manganese chloride results in increased abundance of Manganese]] results in decreased expression of MED12L mRNA (PMID 39836092)
- [sodium arsenite results in increased abundance of Arsenic] which results in decreased expression of MED12L mRNA (PMID 39836092)
- [[sodium arsenite results in increased abundance of Arsenic] co-treated with [manganese chloride results in increased abundance of Manganese]] results in decreased expression of MED13L mRNA (PMID 39836092)
- [sodium arsenite results in increased abundance of Arsenic] which results in decreased expression of MED13L mRNA (PMID 39836092)
- [[sodium arsenite results in increased abundance of Arsenic] co-treated with [manganese chloride results in increased abundance of Manganese]] results in decreased expression of MED16 mRNA (PMID 39836092)
- [sodium arsenite results in increased abundance of Arsenic] which results in decreased expression of MED18 mRNA (PMID 39836092)
- [sodium arsenite results in increased abundance of Arsenic] which results in increased expression of MED19 mRNA (PMID 39836092)
- [sodium arsenite results in increased abundance of Arsenic] which results in increased expression of MED21 mRNA (PMID 39836092)
- [sodium arsenate results in increased abundance of Arsenic] which results in decreased expression of MED27 mRNA (PMID 32525701)
- [sodium arsenite results in increased abundance of Arsenic] which results in decreased expression of MED8 mRNA (PMID 39836092)
- [sodium arsenite results in increased abundance of Arsenic] which results in increased expression of MED9 mRNA (PMID 39836092)
- [[sodium arsenite results in increased abundance of Arsenic] co-treated with [manganese chloride results in increased abundance of Manganese]] results in increased expression of MEF2D mRNA (PMID 39836092)
- [sodium arsenite results in increased abundance of Arsenic] which results in increased expression of MEF2D mRNA (PMID 39836092)
- [sodium arsenate results in increased abundance of Arsenic] which results in decreased expression of MEG3 mRNA (PMID 32525701)
- [[sodium arsenite results in increased abundance of Arsenic] co-treated with [manganese chloride results in increased abundance of Manganese]] results in decreased expression of MEIS1 mRNA (PMID 39836092)
- [sodium arsenite results in increased abundance of Arsenic] which results in decreased expression of MEIS1 mRNA (PMID 39836092)
- MEIS2 mRNA results in increased susceptibility to Arsenic (PMID 17976673)
- [sodium arsenite results in increased abundance of Arsenic] which results in decreased expression of MEIS2 mRNA (PMID 39836092)
- [sodium arsenite results in increased abundance of Arsenic] which results in decreased expression of MELTF mRNA (PMID 39836092)
- [[sodium arsenite results in increased abundance of Arsenic] co-treated with [manganese chloride results in increased abundance of Manganese]] results in decreased expression of MEST mRNA (PMID 39836092)
- [sodium arsenite results in increased abundance of Arsenic] which results in decreased expression of MEST mRNA (PMID 39836092)
- [[sodium arsenite results in increased abundance of Arsenic] co-treated with [manganese chloride results in increased abundance of Manganese]] results in decreased expression of MET mRNA (PMID 39836092)
- [sodium arsenite results in increased abundance of Arsenic] which results in decreased expression of MET mRNA (PMID 39836092)
- [sodium arsenate results in increased abundance of Arsenic] which results in decreased expression of METRNL mRNA (PMID 32525701)
- [[sodium arsenite results in increased abundance of Arsenic] co-treated with [manganese chloride results in increased abundance of Manganese]] results in decreased expression of METTL15 mRNA (PMID 39836092)
- [sodium arsenite results in increased abundance of Arsenic] which results in decreased expression of METTL15 mRNA (PMID 39836092)
- [sodium arsenite results in increased abundance of Arsenic] which results in decreased expression of METTL17 mRNA (PMID 39836092)
- [[sodium arsenite results in increased abundance of Arsenic] co-treated with [manganese chloride results in increased abundance of Manganese]] results in decreased expression of METTL23 mRNA (PMID 39836092)
- [sodium arsenite results in increased abundance of Arsenic] which results in decreased expression of METTL23 mRNA (PMID 39836092)
- [[sodium arsenite results in increased abundance of Arsenic] co-treated with [manganese chloride results in increased abundance of Manganese]] results in increased expression of METTL5 mRNA (PMID 39836092)
